# T-box(Ile) regulon

Organism: Streptococcus mitis B6
Source: RegPrecise 3
Regulator type: RNA regulatory element
Size: 1 genes in 1 operons
Method: comparative genomics reconstruction; positions are relative to the first gene's start codon

Regulated operons:
Operon ileS
  Element: AATATTCTGAGAACA... at -250 (score 89.7)
  ileS (smi_0627): Isoleucyl-tRNA synthetase (EC 6.1.1.5)

Biological process: Amino acid metabolism
Effector: Ile-tRNA
Regulator family: RF00230
Regulog: T-box(Ile) - Streptococcaceae
